Regulator: ATG5 (autophagy related 5)
Species: Homo sapiens
Database: CollecTRI2
Regulator class: candidate transcription cofactor
Content: signed links from curated resources and from text mining of abstracts (ExTRI2); counts in brackets are statements of an increase or a decrease

Activated targets (94):
- ABCC1 (ATP binding cassette subfamily C member 1 (ABCC1 blood group)): ExTRI2; PMID 20600546
- ACTA1 (actin alpha 1, skeletal muscle): ExTRI2; PMID 37919667
- AHR (aryl hydrocarbon receptor): ExTRI2; PMID 37894798
- ALDH1A1 (aldehyde dehydrogenase 1 family member A1): ExTRI2 (2 up, 0 down); PMID 37506864, 26458814
- ANXA3 (annexin A3): ExTRI2 (3 up, 0 down); PMID 35073518, 29857124, 32452260
- ATF3 (activating transcription factor 3): ExTRI2; PMID 32127658
- ATG7 (autophagy related 7): ExTRI2 (2 up, 0 down); PMID 34134951, 28465655, 29179457
- ATM (ATM serine/threonine kinase): ExTRI2 (2 up, 0 down); PMID 30933875, 30571927
- ATR (ATR checkpoint kinase): ExTRI2; PMID 30933875
- BCL2 (BCL2 apoptosis regulator): ExTRI2 (2 up, 1 down); PMID 36197771, 26676298, 33260158
- BDNF (brain derived neurotrophic factor): ExTRI2; PMID 36793868
- BECN1 (beclin 1): ExTRI2 (5 up, 1 down); PMID 31762236, 34113484, 36522583, 30066884, 24847907, 32793311, 26021729
- BGLAP (bone gamma-carboxyglutamate protein): ExTRI2; PMID 29565478
- BIK (BCL2 interacting killer): ExTRI2; PMID 25002530
- BMP2 (bone morphogenetic protein 2): ExTRI2; PMID 35771146
- CASP3 (caspase 3): ExTRI2 (2 up, 1 down); PMID 20600546, 31762236, 23695424
- CASP7 (caspase 7): ExTRI2; PMID 32686156
- CD40 (CD40 molecule): ExTRI2; PMID 34052845
- CDC42 (cell division cycle 42): ExTRI2; PMID 22465708
- CDH1 (cadherin 1): ExTRI2; PMID 28473327
- CDH2 (cadherin 2): ExTRI2; PMID 28473327
- CDH5 (cadherin 5): ExTRI2; PMID 35813334
- CEBPA (CCAAT enhancer binding protein alpha): ExTRI2; PMID 26609472, 28444942
- CTSK (cathepsin K): ExTRI2; PMID 34052845
- CTSL (cathepsin L): ExTRI2; PMID 33919392
- CXCL10 (C-X-C motif chemokine ligand 10): ExTRI2; PMID 20473322
- CXCL12 (C-X-C motif chemokine ligand 12): ExTRI2; PMID 32098672
- FADD (Fas associated via death domain): ExTRI2; PMID 24973090
- FASN (fatty acid synthase): ExTRI2 (2 up, 0 down); PMID 31334444, 28444942
- FOXP3 (forkhead box P3): ExTRI2; PMID 32407834
- FUT4 (fucosyltransferase 4): ExTRI2; PMID 34795945
- HAGH (hydroxyacylglutathione hydrolase): ExTRI2 (2 up, 0 down); PMID 28363601, 31049129
- HIF1A (hypoxia inducible factor 1 subunit alpha): ExTRI2; PMID 25115400
- HK2 (hexokinase 2): ExTRI2; PMID 32783363
- HMGB1 (high mobility group box 1): ExTRI2 (2 up, 1 down); PMID 33017561, 33308096, 27594529
- HSPA5 (heat shock protein family A (Hsp70) member 5): ExTRI2; PMID 30933875
- IFNG (interferon gamma): ExTRI2; PMID 25578385
- IL10 (interleukin 10): ExTRI2; PMID 29770139
- IL13 (interleukin 13): ExTRI2 (2 up, 0 down); PMID 37919667
- IL2 (interleukin 2): ExTRI2; PMID 25578385
- IL25 (interleukin 25): ExTRI2; PMID 37919667
- IL33 (interleukin 33): ExTRI2; PMID 35098856
- IRF3 (interferon regulatory factor 3): ExTRI2; PMID 31690592
- KEAP1 (kelch like ECH associated protein 1): ExTRI2; PMID 36858641
- KIT (KIT proto-oncogene, receptor tyrosine kinase): ExTRI2; PMID 25375091
- KRAS (KRas proto-oncogene, GTPase): ExTRI2; PMID 29219657
- KRT1 (keratin 1): ExTRI2; PMID 24577098
- LAMP1 (lysosome associated membrane protein 1): ExTRI2 (3 up, 0 down); PMID 30303264, 29306553
- LAMP2 (lysosome associated membrane protein 2): ExTRI2; PMID 27627761
- LYZ (lysozyme): ExTRI2; PMID 28770667
- MAP1LC3A (microtubule associated protein 1 light chain 3 alpha): ExTRI2 (15 up, 2 down); PMID 23939141, 36522583, 24768629, 29306553, 27748507, 24973090, 28274318, 36197771 and 9 more
- MAP1LC3B (microtubule associated protein 1 light chain 3 beta): ExTRI2 (2 up, 0 down); PMID 34657484, 28828145, 25427136
- MAP3K12 (mitogen-activated protein kinase kinase kinase 12): ExTRI2; PMID 35101451
- MAPT (microtubule associated protein tau): ExTRI2; PMID 34560101
- MET (MET proto-oncogene, receptor tyrosine kinase): ExTRI2; PMID 28475179
- MIR1225 (microRNA 1225): ExTRI2; PMID 36975524
- MLKL (mixed lineage kinase domain like pseudokinase): ExTRI2 (3 up, 0 down); PMID 31690592, 34368130
- MMP3 (matrix metallopeptidase 3): ExTRI2; PMID 25894570
- MMP9 (matrix metallopeptidase 9): ExTRI2 (3 up, 1 down); PMID 30203496, 26363453, 23051912, 34052845
- MOAP1 (modulator of apoptosis 1): ExTRI2; PMID 26021729
- MUC5AC (mucin 5AC, oligomeric mucus/gel-forming): ExTRI2 (2 up, 0 down); PMID 30909132, 26062017
- NOS3 (nitric oxide synthase 3): ExTRI2; PMID 37897614
- NRAS (NRAS proto-oncogene, GTPase): ExTRI2 (2 up, 1 down); PMID 29163826, 29219657
- OGG1 (8-oxoguanine DNA glycosylase): ExTRI2; PMID 22302830
- PARK7 (Parkinsonism associated deglycase): ExTRI2; PMID 30112966
- POMC (proopiomelanocortin): ExTRI2 (3 up, 1 down); PMID 25585051, 28350524, 28213613
- PPARG (peroxisome proliferator activated receptor gamma): ExTRI2; PMID 28444942
- PTGS2 (prostaglandin-endoperoxide synthase 2): ExTRI2; PMID 28933598
- RAB8A (RAB8A, member RAS oncogene family): ExTRI2; PMID 35762224
- RIPK1 (receptor interacting serine/threonine kinase 1): ExTRI2; PMID 34368130
- RUNX2 (RUNX family transcription factor 2): ExTRI2 (3 up, 0 down); PMID 35771146, 29565478, 34150011
- S100B (S100 calcium binding protein B): ExTRI2; PMID 29694508
- SCGB1A1 (secretoglobin family 1A member 1): ExTRI2; PMID 31116580
- SDC1 (syndecan 1): ExTRI2; PMID 23327930
- SFTPA1 (surfactant protein A1): ExTRI2; PMID 31116580
- SFTPD (surfactant protein D): ExTRI2; PMID 31116580
- SIRT1 (sirtuin 1): ExTRI2; PMID 24321770
- SPP1 (secreted phosphoprotein 1): ExTRI2 (2 up, 0 down); PMID 35771146, 34150011
- SREBF1 (sterol regulatory element binding transcription factor 1): ExTRI2; PMID 31334444
- STRA8 (stimulated by retinoic acid 8): ExTRI2; PMID 37506864
- SYCP3 (synaptonemal complex protein 3): ExTRI2; PMID 37506864
- TECPR1 (tectonin beta-propeller repeat containing 1): ExTRI2; PMID 36197771
- TGFB1 (transforming growth factor beta 1): ExTRI2 (2 up, 0 down); PMID 34795945, 37919667
- TH (tyrosine hydroxylase): ExTRI2; PMID 32003282
- TIMP1 (TIMP metallopeptidase inhibitor 1): ExTRI2; PMID 30203496
- TJP1 (tight junction protein 1): ExTRI2; PMID 35813334
- TLR2 (toll like receptor 2): ExTRI2; PMID 31690592
- TNFRSF10B (TNF receptor superfamily member 10b): ExTRI2; PMID 30556589
- TRPV1 (transient receptor potential cation channel subfamily V member 1): ExTRI2; PMID 35041191
- TSLP (thymic stromal lymphopoietin): ExTRI2; PMID 37469013, 35098856
- TXK (TXK tyrosine kinase): ExTRI2; PMID 23158184
- TXN (thioredoxin): ExTRI2 (2 up, 0 down); PMID 28363601, 31049129
- VWF (von Willebrand factor): ExTRI2; PMID 24056772
- WNT5A (Wnt family member 5A): ExTRI2; PMID 28887323

Repressed targets (91):
- ADIPOQ (adiponectin, C1Q and collagen domain containing): ExTRI2; PMID 31733185
- AGO2 (argonaute RISC catalytic component 2): ExTRI2; PMID 26332312
- AGR2 (anterior gradient 2, protein disulphide isomerase family member): ExTRI2; PMID 30647455
- AKT1 (AKT serine/threonine kinase 1): ExTRI2 (3 up, 2 down); PMID 37779593, 26251076, 36710409, 32816604
- APP (amyloid beta precursor protein): ExTRI2 (1 up, 1 down); PMID 21368103, 25484073
- AQP1 (aquaporin 1 (Colton blood group)): ExTRI2 (1 up, 2 down); PMID 34314052, 38094243
- ATG12 (autophagy related 12): ExTRI2 (1 up, 1 down); PMID 37397563, 32793311, 30144448
- BACE1 (beta-secretase 1): ExTRI2 (0 up, 2 down); PMID 26663083, 32476431
- BAX (BCL2 associated X, apoptosis regulator): ExTRI2 (1 up, 1 down); PMID 36197771, 26676298
- BBC3 (BCL2 binding component 3): ExTRI2; PMID 9165170
- BNIP3L (BCL2 interacting protein 3 like): ExTRI2; PMID 9165170
- CASP1 (caspase 1): ExTRI2 (0 up, 2 down); PMID 36473201, 31762236
- CASP9 (caspase 9): ExTRI2; PMID 31762236
- CCNA2 (cyclin A2): ExTRI2; PMID 37682852
- CD200 (CD200 molecule): ExTRI2; PMID 36075140
- CD274 (CD274 molecule): ExTRI2 (0 up, 2 down); PMID 32874188, 27068336
- CD44 (CD44 molecule (IN blood group)): ExTRI2; PMID 37682852
- CDKN1A (cyclin dependent kinase inhibitor 1A): ExTRI2 (1 up, 2 down); PMID 29410485, 21816217, 33277461, 25341032
- CRLS1 (cardiolipin synthase 1): ExTRI2; PMID 35013142
- CTNNB1 (catenin beta 1): ExTRI2; PMID 28887323
- CTSB (cathepsin B): ExTRI2 (1 up, 2 down); PMID 24768629, 28813698
- CXCL16 (C-X-C motif chemokine ligand 16): ExTRI2 (1 up, 1 down); PMID 38186269
- CXCL8 (C-X-C motif chemokine ligand 8): ExTRI2 (1 up, 1 down); PMID 30384152, 27874084
- DDIT3 (DNA damage inducible transcript 3): ExTRI2 (1 up, 3 down); PMID 26609472, 28088783, 27620489, 33548116, 27977675
- ENTPD1 (ectonucleoside triphosphate diphosphohydrolase 1): ExTRI2; PMID 24413089
- FABP4 (fatty acid binding protein 4): ExTRI2; PMID 31171562
- FGF21 (fibroblast growth factor 21): ExTRI2; PMID 31733185
- FN1 (fibronectin 1): ExTRI2; PMID 26562437
- GJB5 (gap junction protein beta 5): ExTRI2; PMID 25388970
- GNA11 (G protein subunit alpha 11): ExTRI2; PMID 30571927
- GNAQ (G protein subunit alpha q): ExTRI2; PMID 30571927
- GPX4 (glutathione peroxidase 4): ExTRI2 (1 up, 1 down); PMID 36522583, 32720797
- GRP (gastrin releasing peptide): ExTRI2; PMID 24108003
- H2AX (H2A.X variant histone): ExTRI2; PMID 36008391
- HAMP (hepcidin antimicrobial peptide): ExTRI2; PMID 35472080
- HDAC9 (histone deacetylase 9): ExTRI2; PMID 34604061
- HEXIM1 (HEXIM P-TEFb complex subunit 1): ExTRI2; PMID 27732946
- HMOX1 (heme oxygenase 1): ExTRI2 (0 up, 2 down); PMID 36008391, 27620489
- IFNA1 (interferon alpha 1): ExTRI2; PMID 33208444
- IFNL1 (interferon lambda 1): ExTRI2; PMID 25879848
- IL17A (interleukin 17A): ExTRI2; PMID 26589586
- IL18 (interleukin 18): ExTRI2 (0 up, 2 down); PMID 28559895, 27594529
- IL1A (interleukin 1 alpha): ExTRI2 (0 up, 3 down); PMID 26061908, 23093667
- IL1B (interleukin 1 beta): ExTRI2 (2 up, 6 down); PMID 28559895, 26061908, 29515581, 30874544, 26825654, 28771872, 30170968
- IL5 (interleukin 5): ExTRI2; PMID 27364893
- IL6 (interleukin 6): ExTRI2 (4 up, 10 down); PMID 30203496, 30384152, 28559895, 28296000, 33216905, 34122411, 28641278, 24009854 and 6 more
- IL9 (interleukin 9): ExTRI2; PMID 28916785
- IRF7 (interferon regulatory factor 7): ExTRI2 (1 up, 1 down); PMID 31252046, 31690592
- ISG15 (ISG15 ubiquitin like modifier): ExTRI2; PMID 32127658, 33024031
- LPCAT1 (lysophosphatidylcholine acyltransferase 1): ExTRI2; PMID 35013142
- MIF (macrophage migration inhibitory factor): ExTRI2; PMID 27163877, 30742638
- MMP2 (matrix metallopeptidase 2): ExTRI2; PMID 26363453
- MTOR (mechanistic target of rapamycin kinase): ExTRI2; PMID 34319513
- NFE2L2 (NFE2 like bZIP transcription factor 2): ExTRI2 (2 up, 2 down); PMID 36008391, 22491424, 28010924, 26573705
- NLRP3 (NLR family pyrin domain containing 3): ExTRI2 (2 up, 2 down); PMID 35633614, 32470468, 31762236, 38037161
- NOS2 (nitric oxide synthase 2): ExTRI2; PMID 24009854
- NPM1 (nucleophosmin 1): ExTRI2; PMID 27732946
- NUP62 (nucleoporin 62): ExTRI2 (2 up, 7 down); PMID 24768629, 33024031, 34657484, 36197771, 34319513, 34113484, 22617445, 27667695 and 2 more
- PARP1 (poly(ADP-ribose) polymerase 1): ExTRI2 (1 up, 2 down); PMID 36008391, 23695424, 27620489
- PDCD4 (programmed cell death 4): ExTRI2; PMID 31952347
- PKM (pyruvate kinase M1/2): ExTRI2; PMID 35839979
- PLAU (plasminogen activator, urokinase): ExTRI2; PMID 26363453
- PRDM1 (PR/SET domain 1): ExTRI2; PMID 23354484
- PSEN1 (presenilin 1): ExTRI2; PMID 20168091
- PTK2 (protein tyrosine kinase 2): ExTRI2; PMID 32850845
- RAB11A (RAB11A, member RAS oncogene family): ExTRI2 (1 up, 1 down); PMID 36532461
- RAB9A (RAB9A, member RAS oncogene family): ExTRI2; PMID 34610499
- RIPK3 (receptor interacting serine/threonine kinase 3): ExTRI2 (1 up, 1 down); PMID 33609513, 34368130
- RORC (RAR related orphan receptor C): ExTRI2; PMID 30006408
- SIRT6 (sirtuin 6): ExTRI2; PMID 32394328
- SLC2A1 (solute carrier family 2 member 1): ExTRI2; PMID 30770875
- SMTN (smoothelin): ExTRI2; PMID 29797356
- SNAI1 (snail family transcriptional repressor 1): ExTRI2; PMID 29538296
- SNAI2 (snail family transcriptional repressor 2): ExTRI2 (0 up, 2 down); PMID 30782064, 29538296
- SNCA (synuclein alpha): ExTRI2 (1 up, 2 down); PMID 31836471, 24874737, 29988147
- SQSTM1 (sequestosome 1): ExTRI2 (2 up, 5 down); PMID 29410485, 21976705, 35624155, 29148034, 27748507, 32452260, 21536669, 28465655 and 1 more
- STAT1 (signal transducer and activator of transcription 1): ExTRI2 (2 up, 1 down); PMID 32127658, 20592027
- TBK1 (TANK binding kinase 1): ExTRI2 (0 up, 2 down); PMID 27068336, 38186269
- TBX21 (T-box transcription factor 21): ExTRI2 (0 up, 2 down); PMID 30006408
- TNF (tumor necrosis factor): ExTRI2 (3 up, 3 down); PMID 30203496, 28559895, 28641278, 28771872, 29770139, 30874544
- TP53 (tumor protein p53): ExTRI2 (4 up, 5 down); PMID 25032862, 28294316, 35624155, 25833396, 28703806, 26021729, 30205729
- TRPC1 (transient receptor potential cation channel subfamily C member 1): ExTRI2; PMID 24499351
- TSC2 (TSC complex subunit 2): ExTRI2; PMID 30242175
- TWIST1 (twist family bHLH transcription factor 1): ExTRI2; PMID 35133601
- TXNIP (thioredoxin interacting protein): ExTRI2; PMID 31241142
- TYR (tyrosinase): ExTRI2 (0 up, 2 down); PMID 24499351, 27714857
- VCL (vinculin): ExTRI2; PMID 32850845
- VEGFA (vascular endothelial growth factor A): ExTRI2; PMID 32209654
- VIM (vimentin): ExTRI2 (1 up, 1 down); PMID 29538296, 28473327
- WT1 (WT1 transcription factor): ExTRI2; PMID 37506864
- ZEB1 (zinc finger E-box binding homeobox 1): ExTRI2; PMID 30782064

Targets with no sign in the literature, given a positive sign by the database's default rules (18):
- CPT1A (carnitine palmitoyltransferase 1A): ExTRI2; PMID 36026459
- ULK1 (unc-51 like autophagy activating kinase 1): ExTRI2; PMID 32449072
- ATG16L1 (autophagy related 16 like 1): ExTRI2; PMID 24727585, 28994404, 28685931
- SKP2 (S-phase kinase associated protein 2): ExTRI2; PMID 29410485
- OAS3 (2'-5'-oligoadenylate synthetase 3): ExTRI2; PMID 30974864
- KDR (kinase insert domain receptor): ExTRI2; PMID 30949450
- FLT4 (fms related receptor tyrosine kinase 4): ExTRI2; PMID 36026459
- ATG10 (autophagy related 10): ExTRI2; PMID 28510366
- PVR (PVR cell adhesion molecule): ExTRI2; PMID 33933849
- DIABLO (diablo IAP-binding mitochondrial protein): ExTRI2; PMID 26609472
- IGF1 (insulin like growth factor 1): ExTRI2; PMID 28137468
- MYC (MYC proto-oncogene, bHLH transcription factor): ExTRI2; PMID 34755101
- TBX2 (T-box transcription factor 2): ExTRI2; PMID 24441423
- VPS11 (VPS11 core subunit of CORVET and HOPS complexes): ExTRI2; PMID 28828145
- MX1 (MX dynamin like GTPase 1): ExTRI2; PMID 30974864
- PDGFB (platelet derived growth factor subunit B): ExTRI2; PMID 30949450
- RPS6KB1 (ribosomal protein S6 kinase B1): ExTRI2; PMID 29164996
- EDN1 (endothelin 1): ExTRI2; PMID 30949450
